Mitochondrial Complex I inhibition
Key event 1541, AOP-Wiki

Level of organisation: Molecular
Downstream events: Altered, Redox Homeostasis

Part of:
- DBDPE-induced inhibition of mitochondrial complex Ⅰ leading to population decline via neurotoxicity and metabotoxicity. (AOP 564, as molecular initiating event)